Modeling NPY-epithelial cross talk that favors cell survival and proliferation and inhibits apoptosis
Neuropeptide Y (NPY) promotes inflammation-induced tumorigenesis by enhancing epithelial cell proliferation. Sabrina Jeppsson, et al. Am J Physiol Gastrointest Liver Physiol. 2017 Feb 1;312(2):G103-G111. PMC5338605, Fig. 6

Modeling NPY-epithelial cross talk that favors cell survival and proliferation and inhibits apoptosis. NPY released from the enteric neurons can activate phosphatidyl-inositol-3-kinase (PI3-K) pathway and increase pAkt signals leading to cell survival, and proliferation via c-Myc and cyclin D1. In addition, NPY also downregulates miR-375, thereby reducing apoptosis. Furthermore, NPY also inhibits p21, which mediates cell cycle arrest (G1 to the synthetic S phase). Taken together, NPY-induced enhancement in cell survival and proliferation with a concomitant downregulation of apoptosis facilitates inflammation-induced tumorigenesis.

Candidate Homo sapiens genes, from OCR of the figure and alias matching: CCND1, NPY, MYC
